CRISPR-Cas system: from diagnostic tool to potential antiviral treatment
CRISPR-Cas system: from diagnostic tool to potential antiviral treatment. Aishwarya Rajan, et al. Appl Microbiol Biotechnol. 2022 Aug 26 ;106(18):5863-5877. PMC9411046, F1

Schematic representation of the Crispr-Cas-adaptive immune response pathway in Prokaryotes. A Crispr locus showing crispr array, leader sequence, and Cas genes. B Three stages of Crispr-Cas pathway: as the viral genetic material is injected into the cell, cas1-cas2 complex identifies the PAM (protospacer adjacent motif) site and cleaves the protospacer sequence on the genetic material and integrates it into the host genome as spacer in Crispr loci (spacer acquisition). Pre-crRNA is transcribed from the Crispr array (expression) and processed to form mature crRNA, which binds to the Cas proteins forming an effector complex. When the same virus invades the cell, the crRNA-Cas protein recognizes and binds to the complementary sequence on the viral genome thereby cleaving it

Text mining of the figure suggests these Homo sapiens genes: CSE1L, CTNND1, BCAR1, TMX2-CTNND1, PAM, MYCBP2, PTPN5
